RHEA:84487: (2E,5Z,8Z)-tetradecatrienoyl-CoA = (3E,5Z,8Z)-tetradecatrienoyl-CoA

Participants:
- (2E,5Z,8Z)-tetradecatrienoyl-CoA [(2E,5Z,8Z)-tetradecatrienoyl-CoA(4−)]: CHEBI:233827; formula C35H52N7O17P3S, charge -4; SMILES CCCCC/C=C\C/C=C\C/C=C/C(=O)SCCNC(=O)CCNC(=O)[C@H](O)C(C)(C)COP(=O)([O-])OP(=O)([O-])OC[C@H]1O[C@@H](n2cnc3c(N)ncnc32)[C@H](O)[C@@H]1OP(=O)([O-])[O-]
- (3E,5Z,8Z)-tetradecatrienoyl-CoA [(3E,5Z,8Z)-tetradecatrienoyl-CoA(4−)]: CHEBI:233828; formula C35H52N7O17P3S, charge -4; SMILES CCCCC/C=C\C/C=C\C=C\CC(=O)SCCNC(=O)CCNC(=O)[C@H](O)C(C)(C)COP(=O)([O-])OP(=O)([O-])OC[C@H]1O[C@@H](n2cnc3c(N)ncnc32)[C@H](O)[C@@H]1OP(=O)([O-])[O-]
Reaction SMILES (left to right): CCCCC/C=C\C/C=C\C/C=C/C(=O)SCCNC(=O)CCNC(=O)[C@H](O)C(C)(C)COP(=O)([O-])OP(=O)([O-])OC[C@H]1O[C@@H](N2C=NC3=C2N=CN=C3N)[C@H](O)[C@@H]1OP(=O)([O-])[O-]>>CCCCC/C=C\C/C=C\C=C\CC(=O)SCCNC(=O)CCNC(=O)[C@H](O)C(C)(C)COP(=O)([O-])OP(=O)([O-])OC[C@H]1O[C@@H](N2C=NC3=C2N=CN=C3N)[C@H](O)[C@@H]1OP(=O)([O-])[O-]
Status: preliminary, chemically balanced.
Gene Ontology function: GO:0004165 delta(3)-delta(2)-enoyl-CoA isomerase activity
Comment: Inferred from experimental evidence in parent RHEA:45228.
Specific form of: a (3E)-enoyl-CoA = a 4-saturated (2E)-enoyl-CoA (RHEA:45228)

Enzymes curated in Swiss-Prot (3 proteins, 3 organisms):
- Homo sapiens (Human): ECI1, Enoyl-CoA delta isomerase 1, mitochondrial (P42126; physiological direction left-to-right; curator inference; PMID:26474213, PMID:7818490)
- Mus musculus (Mouse): Eci1, Enoyl-CoA delta isomerase 1, mitochondrial (P42125; physiological direction left-to-right; by similarity)
- Rattus norvegicus (Rat): Eci1, Enoyl-CoA delta isomerase 1, mitochondrial (P23965; physiological direction left-to-right; curator inference; PMID:8218206)

Literature: PMID:10760462, PMID:26474213
